Type: phenotype
Organism: Homo sapiens

Curated causal relations that act on it:
SAM complex (complex: MTX2, MTX1, SAMM50) up-regulates [this phenotype] (indirect).
  Evidence (PMID 33408415): The mitochondrial outer membrane contains so-called β-barrel proteins, which allow communication between the cytosol and the mitochondrial interior1-3. Insertion of β-barrel proteins into the outer membrane is mediated by the multisubunit mitochondrial sorting and assembly machinery (SAM, also known as TOB)

TIM22 complex (complex: TIMM10, AGK, TRMT10B, TIMM29, TIMM22, TIMM9) up-regulates [this phenotype] (indirect).
  Evidence (PMID 32901109): The TIM22 complex is responsible for the translocation and insertion of hydrophobic membrane proteins, including mitochondrial carrier proteins and translocase subunits (Tim17, Tim22 and Tim23)

TIM23 complex (complex: TIMM23, TIMM44, HSPA9, ROMO1, TIMM50, GRPEL2, DNAJC19, TIMM17A, TIMM21, GRPEL1, PAM16, DNAJC15) up-regulates [this phenotype] (indirect).
  Evidence (PMID 32074073): Mitochondrial precursor proteins with amino-terminal presequences are imported via the presequence pathway, utilizing the TIM23 complex for inner membrane translocation. Initially, the precursors pass the outer membrane through the TOM complex and are handed over to the TIM23 complex where they are sorted into the inner membrane or translocated into the matrix.

TOM40 complex (complex: TOMM70, TOMM40, TOMM20, TOMM5, TOMM6, TOMM22, TOMM7) up-regulates [this phenotype] (indirect).
  Evidence (PMID 18423394): The sorting and assembly pathway of outer membrane proteins involves three machineries: the translocase of the outer membrane (TOM complex) the sorting and assembly machinery (SAM complex) and the MDM complex (mitochondrial distribution and morphology).

Regulated entity: Insertion into mitochondrial membrane
Identifier: SIGNOR-PH193